SLC7A5 (solute carrier family 7 (cationic amino acid transporter, y+ system), member 5)
Signalling relations curated in SPIKE. Organism: Homo sapiens.

- Upstream: MYC activates (+) SLC7A5 by transcription regulation. MYC putative target genes [Zeller 2006, PMID 17093053]